Pathway figure: ROS production mediated by diverse signaling pathways
Paper: Mechanism of Ferroptosis: A Potential Target for Cardiovascular Diseases Treatment. Jie Ju, et al. Aging Dis. 2021 Feb;12(1):261-276. PMC7801281, F3
Candidate Homo sapiens genes, from OCR of the figure and alias matching: ACSF2, CS, LPCAT3, ACSL4, GPX4, GLUD1, LOX

Caption: ROS production mediated by diverse signaling pathways. LOX, VDAC2/3, TCA, PPP, glutaminolysis, and lipid synthesis pathways promote ROS production. Antioxidative genes regulated by NRF2 and reductive GSH inhibit ROS production. CS: citrate synthase; ACSF2: acyl-CoA synthetase family member 2; NOX: nicotinamide adenine dinucleotide phosphate oxidase; NADPH: nicotinamide adenine dinucleotide phosphate; PPP: pentose phosphate pathway; GLUD1: glutamate dehydrogenase 1; AOA: amino-oxyacetate; α-KG: α-ketoglutarate; LOX: lipoxygenases; GPX4: lipoxygenases; ROS: reactive oxygen species; GSH: reduced glutathione; NRF2: erythroid 2-related factor 2; VDAC: mitochondrial voltage-dependent anion channel; Met: methionine; CARS: cysteinyl-tRNA synthetase; LPCAT3: lysophosphatidylcholine acyltransferase 3; ACSL4: acyl-CoA synthetase long-chain family member 4; 6-AN: 6-aminonicotinamde; PUFA: polyunsaturated fatty acid.
